EC 2.7.1.181: polymannosyl GlcNAc-diphospho-ditrans,octacis-undecaprenol kinase

Class: Transferases (EC 2.-.-.-) > Transferring phosphorus-containing groups (EC 2.7.-.-) > Phosphotransferases with an alcohol group as acceptor (EC 2.7.1.-)
Reaction catalysed:
- alpha-D-Man-(1->2)-alpha-D-Man-(1->2)-[alpha-D-Man-(1->3)-alpha-D-Man-(1->3)-alpha-D-Man-(1->2)-alpha-D-Man-(1->2)](n)-alpha-D-Man-(1->3)-alpha-D-Man-(1->3)-alpha-D-Man-(1->3)-alpha-D-GlcNAc-di-trans,octa-cis-undecaprenyl diphosphate + ATP = 3-O-phospho-alpha-D-Man-(1->2)-alpha-D-Man-(1->2)-[alpha-D-Man-(1->3)-alpha-D-Man-(1->3)-alpha-D-Man-(1->2)-alpha-D-Man-(1->2)](n)-alpha-D-Man-(1->3)-alpha-D-Man-(1->3)-alpha-D-Man-(1->3)-alpha-D-GlcNAc-di-trans,octa-cis-undecaprenyl diphosphate + ADP + H(+)
Rhea reactions: alpha-D-Man-(1->2)-alpha-D-Man-(1->2)-[alpha-D-Man-(1->3)-alpha-D-Man-(1->3)-alpha-D-Man-(1->2)-alpha-D-Man-(1->2)](n)-alpha-D-Man-(1->3)-alpha-D-Man-(1->3)-alpha-D-Man-(1->3)-alpha-D-GlcNAc-di-trans,octa-cis-undecaprenyl diphosphate + ATP = 3-O-phospho-alpha-D-Man-(1->2)-alpha-D-Man-(1->2)-[alpha-D-Man-(1->3)-alpha-D-Man-(1->3)-alpha-D-Man-(1->2)-alpha-D-Man-(1->2)](n)-alpha-D-Man-(1->3)-alpha-D-Man-(1->3)-alpha-D-Man-(1->3)-alpha-D-GlcNAc-di-trans,octa-cis-undecaprenyl diphosphate + ADP + H(+) (RHEA:40371)
Comments:
- The enzyme is involved in the biosynthesis of the polymannose O-polysaccharide in the outer leaflet of the membrane of Escherichia coli serotype O9a.
- O-polysaccharide structures vary extensively because of differences in the number and type of sugars in the repeat unit.
- The dual kinase/methylase WbdD also catalyzes the methylation of 3-phospho-alpha-D-Man-(1->2)-alpha-D-Man-(1->2)-[alpha-D-Man-(1->3)-alpha-D-Man-(1->3)-alpha-D-Man-(1->2)-alpha-D-Man-(1->2)]n-alpha-D-Man-(1->3)-alpha-D-Man-(1->3)-alpha-D-Man-(1->3)-alpha-D-GlcNAc-diphospho-ditrans,octacis-undecaprenol (Cf. EC 2.1.1.294).
Pathways recorded on its proteins:
- Bacterial outer membrane biogenesis; LPS O-antigen biosynthesis (2)

Swiss-Prot proteins (2 in 1 organisms):
- Escherichia coli: wbdD (Q47592), wbdD (J7I4B7)
